CUX1
Organism: Homo sapiens
Identifier: P39880
Protein name: Homeobox protein cut-like 1

Regulation collected from pathway and interaction resources:
1. CDK1 (Cyclin-dependent kinase 1) inhibits CUX1 [HPRD, NetworKIN, PhosphoPoint, PhosphoSite, RLIMS-P, SIGNOR, iPTMnet, phosphoELM; PMID 11584018, 17570479, 16081423]
2. CDC25A (M-phase inducer phosphatase 1) acts on CUX1 [DEPOD, HPRD; PMID 9707427, 11584018]
3. ATR (Serine/threonine-protein kinase ATR) acts on CUX1 [HPRD, PhosphoSite, SPIKE, iPTMnet; PMID 18077418]
4. CTSL (Procathepsin L) acts on CUX1 [HPRD, HPRD-phos; PMID 15099520]
5. PRKACA (cAMP-dependent protein kinase catalytic subunit alpha) acts on CUX1 [HPRD, PhosphoSite, iPTMnet, phosphoELM; PMID 16574653]
6. Signalling regulators without a cited paper, each acts on CUX1: ATM [SPIKE]; PRKX, PRKY [PhosphoSite, phosphoELM]
7. E2F4 (Transcription factor E2F4) induces transcription of CUX1 [DoRothEA-A, HTRIdb, PAZAR, TRRUST, DoRothEA confidence A; PMID 17531812, 18347061]
8. E2F1 (Transcription factor E2F1) induces transcription of CUX1 [PAZAR, TRRUST, DoRothEA confidence A; PMID 18347061]
9. E2F2 (Transcription factor E2F2) induces transcription of CUX1 [TRRUST, DoRothEA confidence D; PMID 18347061]
10. E2F3 (Transcription factor E2F3) induces transcription of CUX1 [TRRUST, DoRothEA confidence D; PMID 18347061]
11. Cleavage at Gln643 by CTSL [HPRD; PMID 15099520]
12. Cleavage at Ser747 by CTSL [HPRD; PMID 15099520]
13. Cleavage at Ser755 by CTSL [HPRD; PMID 15099520]
14. Phosphorylation at Ser1215 by PRKACA [PhosphoSite]
15. Phosphorylation at Ser1226 by PRKACA [PhosphoSite, phosphoELM]; PRKX [PhosphoSite, phosphoELM]; PRKY [PhosphoSite, phosphoELM]
16. Phosphorylation at Ser1237 by CDK1 [HPRD, KEA, RLIMS-P, SIGNOR, phosphoELM; PMID 11584018, 17570479, 16081423]; PRKACA [PhosphoSite]
17. Phosphorylation at Ser1248 by CDK1 [HPRD, PhosphoSite, phosphoELM]; PRKACA [HPRD, PhosphoSite, phosphoELM]
18. Phosphorylation at Ser1270 by CDK1 [HPRD, KEA, SIGNOR, phosphoELM; PMID 11584018]; PRKACA [PhosphoSite]
19. Phosphorylation at Ser1281 by CDK1 [HPRD, PhosphoSite, phosphoELM]; PRKACA [HPRD, PhosphoSite, phosphoELM]
20. Phosphorylation at Ser1357 by ATR [PhosphoSite]
21. Phosphorylation at Ser1368 by ATR [HPRD, PhosphoSite]
22. Binding partners, no direction known: BIN1 [HPRD, SPIKE; PMID 16169070]; CA12 [HPRD, SPIKE; PMID 16169070]; ELAC2 [HPRD, SPIKE; PMID 16169070]; MAX [SPIKE; PMID 20936779]; RB1 [HPRD, IntAct, Lit-BM-17, SPIKE; PMID 12891711]; RECQL5 [HPRD, SPIKE; PMID 16169070]

Intercellular roles and location: intracellular, transmembrane, transmembrane predicted
SIGNOR pathways: Acute Myeloid Leukemia